L-arginine biosynthesis in Picosynechococcus sp. (strain ATCC 27264 / PCC 7002 / PR-6) (Agmenellum quadruplicatum)

Class: Amino-acid biosynthesis

Sub-pathway: L-arginine from L-ornithine and carbamoyl phosphate
Step 2 of 3: Argininosuccinate synthase, gene argG (SYNPCC7002_A2806), UniProt B1XN65, EC 6.3.4.5
  L-citrulline + L-aspartate + ATP = 2-(N(omega)-L-arginino)succinate + AMP + diphosphate + H(+) [RHEA:10932]
  Location: Cytoplasm
  Evidence for the pathway: by sequence model

Sub-pathway: N(2)-acetyl-L-ornithine from L-glutamate
Step 3 of 4: N-acetyl-gamma-glutamyl-phosphate reductase, gene argC (SYNPCC7002_A2102), UniProt B1XIA1, EC 1.2.1.38
  N-acetyl-L-glutamate 5-semialdehyde + phosphate + NADP(+) = N-acetyl-L-glutamyl 5-phosphate + NADPH + H(+) [RHEA:21588]
  Location: Cytoplasm
  Function: Catalyzes the NADPH-dependent reduction of N-acetyl-5-glutamyl phosphate to yield N-acetyl-L-glutamate 5-semialdehyde.
  Evidence for the pathway: by sequence model
